MNXR198406: GDP-L-Fuc:N-acetyl-beta-D-glucosaminide alpha 1,3-fucosyltransferase

Reaction: GDP + a beta-D-GlcNAc-(1->2)-alpha-D-Man-(1->3)-[beta-D-GlcNAc-(1->2)-alpha-D-Man-(1->6)]-[beta-D-Xyl-(1->2)]-beta-D-Man-(1->4)-beta-D-GlcNAc-(1->4)-[alpha-L-Fuc-(1->3)]-beta-D-GlcNAc}-N-Asn-[protein] = GDP-L-fucose + GnGn-GP
Not balanced or not checked.
Compounds:
- GDP (MNXM1103285; chebi:58189), C10H12N5O11P2, charge -3, SMILES NC1=NC2=C(N=CN2[C@@H]2O[C@H](COP(=O)([O-])OP(=O)([O-])[O-])[C@@H](O)[C@H]2O)C(=O)N1
- a beta-D-GlcNAc-(1->2)-alpha-D-Man-(1->3)-[beta-D-GlcNAc-(1->2)-alpha-D-Man-(1->6)]-[beta-D-Xyl-(1->2)]-beta-D-Man-(1->4)-beta-D-GlcNAc-(1->4)-[alpha-L-Fuc-(1->3)]-beta-D-GlcNAc}-N-Asn-[protein] (MNXM148917; metacycM:N4-N-ACETYL-BETA-D-GLUCOSAMINYL-F), C60H98N6O41*2, charge 0, SMILES [*]NC(CC(=O)N[C@@H]1O[C@H](CO)[C@@H](O[C@@H]2O[C@H](CO)[C@@H](O[C@@H]3O[C@H](CO[C@H]4O[C@H](CO)[C@@H](O)[C@H](O)[C@@H]4O[C@H]4O[C@H](CO)[C@@H](O)[C@H](O)[C@H]4NC(C)=O)[C@@H](O)[C@H](O[C@H]4O[C@H](CO)[C@@H](O)[C@H](O)[C@@H]4O[C@@H]4O[C@H](CO)[C@@H](O)[C@H](O)[C@H]4NC(C)=O)[C@@H]3O)[C@H](O)[C@H]2NC(C)=O)[C@H](O[C@@H]2O[C@@H](C)[C@@H](O)[C@@H](O)[C@@H]2O)[C@H]1NC(C)=O)C([*])=O
- GDP-L-fucose (MNXM1364175; chebi:17009), C16H25N5O15P2, charge 0, SMILES C[C@@H]1OC(OP(=O)(O)OP(=O)(O)OC[C@H]2O[C@@H](N3C=NC4=C3N=C(N)NC4=O)[C@H](O)[C@@H]2O)[C@@H](O)[C@H](O)[C@@H]1O
- GnGn-GP (MNXM728827; seedM:cpd27627), C54H90N6O38, charge 0, SMILES CC(=O)N[C@@H]1[C@@H](O)[C@H](O[C@@H]2O[C@H](CO)[C@@H](O[C@@H]3O[C@H](CO[C@H]4O[C@H](CO)[C@@H](O)[C@H](O)[C@@H]4O[C@@H]4O[C@H](CO)[C@@H](O)[C@H](O)[C@H]4NC(C)=O)[C@@H](O)[C@H](O[C@H]4O[C@H](CO)[C@@H](O)[C@H](O)[C@@H]4O[C@@H]4O[C@H](CO)[C@@H](O)[C@H](O)[C@H]4NC(C)=O)[C@@H]3O)[C@H](O)[C@H]2NC(C)=O)[C@@H](CO)O[C@H]1NC(=O)CC([NH3+])C(=O)[O-]
EC numbers: 2.4.1.214 (glycoprotein 3-alpha-L-fucosyltransferase)

The same reaction in each source database:
- ModelSEED rxn27514 (GDP-L-Fuc:N-acetyl-beta-D-glucosaminide alpha 1,3-fucosyltransferase; 2.4.1.214-RXN.g; Asn-peptide) alpha-1->3-fucosyltransferase; GDP-L-Fuc:Asn-linked GlcNAc alpha-1,3-fucosyltransferase; GDP-fucose:beta-N-acetylglucosamine (Fuc to (Fuc-alpha-1->6-GlcNAc)-; Glycoprotein 3-alpha-L-fucosyltransferase): GUANOSINE_DIPHOSPHATE_FUCOSE + GnGn-GP = GDP + 2 H+ + N(4)-{N-acetyl-beta-D-glucosaminyl-(1,2)-alpha-D-mannosyl-(1,3)-[N-acetyl-beta-D-glucosaminyl-(1,2)-alpha-D-mannosyl-(1,6)]-beta-D-mannosyl-(1,4)-N-acetyl-beta-D-glucosaminyl-(1,4)-[alpha-L-fucosyl-(1,3)]-N-acetyl-beta-D-glucosaminyl}asparagine
- ModelSEED rxn30575 (2.4.1.214-RXN; Asn-peptide) alpha-1->3-fucosyltransferase; GDP-L-Fuc:Asn-linked GlcNAc alpha-1,3-fucosyltransferase; GDP-L-Fuc:N-acetyl-beta-D-glucosaminide alpha 1,3-fucosyltransferase; GDP-fucose:beta-N-acetylglucosamine (Fuc to (Fuc-alpha-1->6-GlcNAc)-; Glycoprotein 3-alpha-L-fucosyltransferase; reac_61): GUANOSINE_DIPHOSPHATE_FUCOSE + GnGn-GP = GDP + 2 H+ + N(4)-{N-acetyl-beta-D-glucosaminyl-(1,2)-alpha-D-mannosyl-(1,3)-[N-acetyl-beta-D-glucosaminyl-(1,2)-alpha-D-mannosyl-(1,6)]-beta-D-mannosyl-(1,4)-N-acetyl-beta-D-glucosaminyl-(1,4)-[alpha-L-fucosyl-(1,3)]-N-acetyl-beta-D-glucosaminyl}asparagine
